Text mining of the figure suggests these Homo sapiens genes: MAPK3, PLCB2, MAPK1, PLCB1, PLCB4, PLCB3

Caption: Gβγ inhibitors bias the action of μ opioid receptor agonists. M119/gallein potentiates the analgesic potency of morphine in vivo. It blocks PLC activation but not calcium channel regulation in vitro. We propose that Gβγ inhibitors bias the action of morphine by blocking a hyperalgesic pathway, dependent on PLC activation, downstream of the μ-opioid receptor without blocking Gα subunit signaling or Gβγ-dependent Ca2+ channel or K+ channel regulation, thus potentiating opioid analgesia.
Paper: Understanding Molecular Recognition by G protein βγ Subunits on the Path to Pharmacological Targeting. Yuan Lin, et al. Mol Pharmacol. 2011 Oct;80(4):551-557. PMC3187535, Fig. 4
Pathway figure: GBG inhibitors bias the action of μ opioid receptor agonists
